hsa-miR-299;hsa-miR-299-5p
Organism: Homo sapiens
Identifier: MIMAT0000687

Regulation collected from pathway and interaction resources:
HNF4A (Hepatocyte nuclear factor 4-alpha) induces transcription of hsa-miR-299;hsa-miR-299-5p [TransmiR; PMID 23775631]